Relations of Homo sapiens ZNF29P in Comparative Toxicogenomics Database, through Pathway Commons

ZNF29P is affected by methotrexate [PMID 24449571].